Msx2 (MGI:MGI:97169)
GO-CAM causal activity model. Organism: Mus musculus.

Annotated activities:
- Msx2 has DNA binding [direct assay: PMID 9265625]
- Msx2 has DNA-binding transcription repressor activity [direct assay: PMID 15175325]
- Msx2 acts causally upstream of or within embryonic forelimb morphogenesis (results in morphogenesis of forelimb) [genetic interaction: PMID 21465616]
- Msx2 acts causally upstream of or within signal transduction involved in regulation of gene expression [genetic interaction: PMID 21465616]
- Msx2 acts causally upstream of or within embryonic hindlimb morphogenesis (results in morphogenesis of nail) [genetic interaction: PMID 21465616]
- Msx2 acts causally upstream of or within osteoblast development (occurs in long bone epiphysis) [mutant phenotype: PMID 10742104]
- Msx2 acts causally upstream of or within ossification [mutant phenotype: PMID 10742104]
- Msx2 acts causally upstream of or within embryonic digit morphogenesis (results in morphogenesis of forelimb) [genetic interaction: PMID 21465616]
- Msx2 acts causally upstream of or within embryonic hindlimb morphogenesis (results in morphogenesis of forearm) [genetic interaction: PMID 21465616]
- Msx2 acts causally upstream of or within bone morphogenesis [genetic interaction: PMID 17693062]
- Msx2 acts causally upstream of or within anterior/posterior pattern specification (occurs in hindlimb) [genetic interaction: PMID 21465616]
- Msx2 acts causally upstream of or within enamel mineralization (occurs in upper jaw tooth) [mutant phenotype: PMID 10742104]
- Msx2 acts causally upstream of or within cellular response to growth factor stimulus [direct assay: PMID 7848824]
- Msx2 acts causally upstream of or within positive regulation of BMP signaling pathway [genetic interaction: PMID 18667074]
- Msx2 acts causally upstream of or within bone trabecula formation (results in formation of anatomical entity long bone epiphysis) [mutant phenotype: PMID 10742104]
- Msx2 acts causally upstream of or within anterior/posterior pattern specification (occurs in nail) [genetic interaction: PMID 21465616]
- Msx2 acts causally upstream of or within embryonic digit morphogenesis (results in morphogenesis of nail) [genetic interaction: PMID 21465616]
- Msx2 acts causally upstream of or within negative regulation of transcription by RNA polymerase II [genetic interaction: PMID 17030628]
- Msx2 acts causally upstream of or within embryonic forelimb morphogenesis (results in morphogenesis of forearm) [genetic interaction: PMID 21465616]
- Msx2 acts causally upstream of or within BMP signaling pathway (occurs in neural tube) [direct assay: PMID 18590716]
- Msx2 acts causally upstream of or within branching involved in mammary gland duct morphogenesis [mutant phenotype: PMID 10742104]
- Msx2 acts causally upstream of or within embryonic forelimb morphogenesis (results in morphogenesis of nail) [genetic interaction: PMID 21465616]
- Msx2 acts causally upstream of or within odontogenesis [mutant phenotype: PMID 10742104]
- Msx2 acts causally upstream of or within anterior/posterior pattern specification (occurs in forelimb) [genetic interaction: PMID 21465616]
- Msx2 acts causally upstream of or within embryonic nail plate morphogenesis (results in morphogenesis of nail) [genetic interaction: PMID 21465616]
- Msx2 acts causally upstream of or within cellular response to estradiol stimulus [direct assay: PMID 8787747]
- Msx2 acts causally upstream of or within anterior/posterior pattern specification (occurs in forearm) [genetic interaction: PMID 21465616]
- Msx2 acts causally upstream of or within outflow tract morphogenesis [genetic interaction: PMID 17601530]
- Msx2 acts causally upstream of or within anagen (occurs in vibrissa) [mutant phenotype: PMID 11744114]
- Msx2 acts causally upstream of or within embryonic forelimb morphogenesis (results in morphogenesis of hindlimb) [genetic interaction: PMID 21465616]
- Msx2 acts causally upstream of or within embryonic nail plate morphogenesis (results in morphogenesis of hindlimb) [genetic interaction: PMID 21465616]
- Msx2 acts causally upstream of or within enamel mineralization (occurs in lower jaw tooth) [mutant phenotype: PMID 10742104]
- Msx2 acts causally upstream of or within chondrocyte development (occurs in long bone epiphysis) [mutant phenotype: PMID 10742104]
- Msx2 acts causally upstream of or within embryonic digit morphogenesis (results in morphogenesis of hindlimb) [genetic interaction: PMID 21465616]
- Msx2 acts causally upstream of or within frontal suture morphogenesis [mutant phenotype: PMID 10742104]
- Msx2 acts causally upstream of or within negative regulation of fat cell differentiation [direct assay: PMID 15175325]
- Msx2 acts causally upstream of or within negative regulation of apoptotic process [genetic interaction: PMID 17601530]
- Msx2 acts causally upstream of or within negative regulation of keratinocyte differentiation [mutant phenotype: PMID 19769717]
- Msx2 acts causally upstream of or within regulation of apoptotic process [direct assay: PMID 18729207]
- Msx2 acts causally upstream of or within embryonic hindlimb morphogenesis (results in morphogenesis of forelimb) [genetic interaction: PMID 21465616]
- Msx2 acts causally upstream of or within negative regulation of cell population proliferation [genetic interaction: PMID 17601530]
- Msx2 acts causally upstream of or within embryonic hindlimb morphogenesis (results in morphogenesis of hindlimb) [genetic interaction: PMID 21465616]
- Msx2 acts causally upstream of or within mammary gland epithelium development [genetic interaction: PMID 10742104]
- Msx2 acts causally upstream of or within stem cell differentiation (occurs in branchial arch; results in acquisition of features of preosteoblast) [genetic interaction: PMID 17693062]
- Msx2 acts causally upstream of or within outflow tract septum morphogenesis [genetic interaction: PMID 17601530]
- Msx2 acts causally upstream of or within epithelial to mesenchymal transition involved in endocardial cushion formation (occurs in endocardial cushion) [genetic interaction: PMID 18667074]
- Msx2 acts causally upstream of or within embryonic nail plate morphogenesis (results in morphogenesis of forelimb) [genetic interaction: PMID 21465616]
- Msx2 acts causally upstream of or within negative regulation of transcription regulatory region DNA binding [direct assay: PMID 15175325]
- Msx2 acts causally upstream of or within cartilage development [mutant phenotype: PMID 10742104]
- Msx2 acts causally upstream of or within wound healing, spreading of epidermal cells [mutant phenotype: PMID 19769717]
- Msx2 acts causally upstream of or within positive regulation of mesenchymal cell apoptotic process [genetic interaction: PMID 19422820]
- Msx2 acts causally upstream of or within positive regulation of osteoblast differentiation [direct assay: PMID 15175325]
- Msx2 acts causally upstream of or within BMP signaling pathway (occurs in outflow tract) [genetic interaction: PMID 17601530]
- Msx2 acts causally upstream of or within anterior/posterior pattern specification (occurs in autopod) [genetic interaction: PMID 21465616]
- Msx2 acts causally upstream of or within endochondral bone growth [mutant phenotype: PMID 10742104]
- Msx2 acts causally upstream of or within wound healing [mutant phenotype: PMID 19769717]
- Msx2 acts causally upstream of or within embryonic forelimb morphogenesis (results in morphogenesis of autopod) [genetic interaction: PMID 21465616]
- Msx2 acts causally upstream of or within embryonic limb morphogenesis [genetic interaction: PMID 15930102]
- Msx2 acts causally upstream of or within anterior/posterior pattern specification (occurs in upper arm) [genetic interaction: PMID 21465616]
- Msx2 acts causally upstream of or within embryonic forelimb morphogenesis (results in morphogenesis of upper arm) [genetic interaction: PMID 21465616]
- Msx2 acts causally upstream of or within BMP signaling pathway (part of heart development; occurs in heart) [genetic interaction: PMID 18667074]
- Msx2 acts causally upstream of or within embryonic hindlimb morphogenesis (results in morphogenesis of autopod) [genetic interaction: PMID 21465616]
- Msx2 acts causally upstream of or within activation of meiosis [physical interaction: PMID 22071108]
- Msx2 acts causally upstream of or within embryonic digit morphogenesis (results in morphogenesis of autopod) [genetic interaction: PMID 21465616]
- Msx2 acts causally upstream of or within positive regulation of timing of catagen [mutant phenotype: PMID 10742104]
- Msx2 has protein binding; input Spen [physical interaction: PMID 10451362]
- Msx2 has sequence-specific DNA binding [sequence orthology: GO_REF:0000008]
- Msx2 has transcription factor binding; input Gtf2f1 [physical interaction: PMID 9265625]
- Msx2 has transcription factor binding [direct assay: PMID 9265625]
Other statements:
- Msx2 (part of transcription regulator complex) [physical interaction: PMID 18285513]